L-tryptophan degradation V (side chain pathway)

Source: MetaCyc pathway diagram

Identifier: PWY-3162

Processes:
1. A + H2O + indole-3-glycol aldehyde => H+ + indole-3-glycolate + A(H2)
2. indole-3-glycolate + A => A(H2) + indole-3-glyoxylate
   catalysed by: tryptophan side chain oxidase / tryptophan 2'-dioxygenase (tryptophan 2'-dioxygenase α subunit, tryptophan 2'-dioxygenase γ subunit, tryptophan 2'-dioxygenase β subunit)
3. (indol-3-yl)acetaldehyde + H2O + NAD(P)+ => 2 H+ + (indol-3-yl)acetate + NAD(P)H
4. A + indole-3-glycol aldehyde => A(H2) + indole-3-glyoxal
   catalysed by: tryptophan side chain oxidase / tryptophan 2'-dioxygenase (tryptophan 2'-dioxygenase α subunit, tryptophan 2'-dioxygenase γ subunit, tryptophan 2'-dioxygenase β subunit)
5. O2 + A(H2) + (indol-3-yl)acetate => A + H2O + indole-3-glycolate
   catalysed by: tryptophan side chain oxidase / tryptophan 2'-dioxygenase (tryptophan 2'-dioxygenase α subunit, tryptophan 2'-dioxygenase γ subunit, tryptophan 2'-dioxygenase β subunit)
6. indole-3-glyoxal + H2O + A => indole-3-glyoxylate + A(H2) + H+
7. A(H2) + H+ + trp + O2 => ammonium + H2O + (indol-3-yl)acetaldehyde + A + CO2
   catalysed by: tryptophan side chain oxidase / tryptophan 2'-dioxygenase (tryptophan 2'-dioxygenase α subunit, tryptophan 2'-dioxygenase γ subunit, tryptophan 2'-dioxygenase β subunit) (needs or is activated by heme b) (inhibited by hydroxylamine, hydrogen cyanide)
8. NAD(P)H + H+ + (indol-3-yl)acetaldehyde => NAD(P)+ + indole-3-ethanol
9. A(H2) + indole-3-ethanol + O2 => H2O + indole-3-glycol + A
   catalysed by: tryptophan side chain oxidase / tryptophan 2'-dioxygenase (tryptophan 2'-dioxygenase α subunit, tryptophan 2'-dioxygenase γ subunit, tryptophan 2'-dioxygenase β subunit)
10. A + indole-3-glycol => indole-3-ketol + A(H2)
   catalysed by: tryptophan side chain oxidase / tryptophan 2'-dioxygenase (tryptophan 2'-dioxygenase α subunit, tryptophan 2'-dioxygenase γ subunit, tryptophan 2'-dioxygenase β subunit)
11. (indol-3-yl)acetaldehyde + O2 + A(H2) => indole-3-glycol aldehyde + H2O + A
   catalysed by: tryptophan side chain oxidase / tryptophan 2'-dioxygenase (tryptophan 2'-dioxygenase α subunit, tryptophan 2'-dioxygenase γ subunit, tryptophan 2'-dioxygenase β subunit)
12. NADH + H+ + indole-3-glycol aldehyde => indole-3-glycol + NAD+
13. NADH + indole-3-glyoxal + H+ => NAD+ + indole-3-ketol
